# Phenazine-1-carboxylate + NADH + Oxygen + H+ <=> 1-Hydroxyphenazine + NAD+ + CO2 + H2O
KEGG reaction R11578

Equation:
Phenazine-1-carboxylate + NADH + Oxygen + H+ <=> 1-Hydroxyphenazine + NAD+ + CO2 + H2O

Compounds:
  H2O (C00001, H2O)
  NAD+ (C00003, C21H28N7O14P2)
  NADH (C00004, C21H29N7O14P2)
  Oxygen (C00007, O2)
  CO2 (C00011, CO2)
  H+ (C00080, H)
  Phenazine-1-carboxylate (C21442, C13H8N2O2)
  1-Hydroxyphenazine (C21477, C12H8N2O)

Substrate-product pairs:
  Phenazine-1-carboxylate / 1-Hydroxyphenazine (RC00389)

Pathways:
  Phenazine biosynthesis (map00405)
  Biosynthesis of secondary metabolites (map01110)

Enzymes:
  5-methylphenazine-1-carboxylate 1-monooxygenase (EC 1.14.13.218)

Orthologs:
  5-methylphenazine-1-carboxylate 1-monooxygenase (phzS, K20940)

Cross-references:
  RHEA: 53871
